Dietary Copper Deficiency Leads to Changes in Gene Expression Indicating an Increased Demand for NADH in the Prefrontal Cortex of the Rat’s Brain
Dietary Copper Deficiency Leads to Changes in Gene Expression Indicating an Increased Demand for NADH in the Prefrontal Cortex of the Rat’s Brain. Monika Cendrowska-Pinkosz, et al. Int J Mol Sci. 2022 Jun;23(12):6706. PMC9224161, F4

Graphical representation of changes in gene expression encoding key enzymes involved in selected pathways of energy transformations in experimental group of rats treated with the mineral copper with a metallic nanoparticle form in the diet. ‘⬆’ indicates overexpression of the gene encoding the given enzyme; ‘⬇’ indicates a downexpression of the gene encoding the given enzyme; ‘-’ means there are no significant statistical changes. The graphic was made in the open-source vector graphics editor InkScape. ADP, Adenosine diphosphate; ATP, Adenosine triphosphate; CO2, Carbon dioxide; CoA, Coenzyme A; Cpt2, Carnitine Palmitoyltransferase 2; GDH, Glutamate dehydrogenase; Gls1, Kidney-type glutaminase, mitochondrial; Got2, Glutamic-Oxaloacetic Transaminase 2; Hk2, Hexokinase 2; Idh2, Isocitrate Dehydrogenase (NADP+) 1; Ldha, Lactate Dehydrogenase A; Mdh1, Malate Dehydrogenase 1; Me1, Malic Enzyme 1; Mpc1, Mitochondrial Pyruvate Carrier 1; NAD+, Nicotinamide adenine dinucleotide; NADH, Nicotinamide adenine dinucleotide, reduced form; NH4+, Amonium; Pc, Pyruvate Carboxylase; Pdk4, Pyruvate Dehydrogenase Kinase 4; Pi, Pyruvic acid; Ppara, Peroxisome Proliferator Activated Receptor Alpha; PPP, Pentose Phosphate Pathway; Slc2a1, Solute Carrier Family 2 Member 1; TCA cycle, The tricarboxylic acid cycle.

Automatic matches of the figure's words to Homo sapiens gene names (unchecked): SLC2A1, ME1, LDHA, HK2, MPC1, MDH1, PC, PDK4, GOT2, IDH2, CPT2, PPARA
